PPP1R13L (protein phosphatase 1 regulatory subunit 13 like)
Homo sapiens, PhosphoSitePlus regulatory sites

Protein type: Apoptosis; Phosphatase, regulatory subunit; Transcription, coactivator/corepressor
UniProt: Q8WUF5

Modified sites with a known effect (2):
- S84 phosphorylation: EPFGSRGsPRKAATD | function: molecular association, regulation; intracellular localization; protein conformation | process: cell growth, inhibited | protein binding: p53 (induced); PPP1R13L (disrupted) | note: miR-129 inhibits phosphorylation, blocks nuclear localization and inhibits cell proliferation, p53 and TAp63 levels increased, inhibiting proliferation of Burkitt lymphoma cells; prevents N- and C-terminal self interaction, enhances binding to p53 | PMID 23623661; 30105797
- S113 phosphorylation: LHPYSPLsPKGRPSS | function: molecular association, regulation; intracellular localization; protein conformation | process: cell growth, inhibited | protein binding: p53 (induced); PPP1R13L (disrupted) | note: miR-129 inhibits phosphorylation, blocks nuclear localization and inhibits cell proliferation, p53 and TAp63 levels increased, inhibiting proliferation of Burkitt lymphoma cells; prevents N- and C-terminal self interaction, enhances binding to p53 | PMID 23623661; 30105797
